Signaling pathways involved in the exocytic insertion of canalicular transporters promoted by cAMP and by TC and TUDC
Dynamic localization of hepatocellular transporters in health and disease. Marcelo G Roma, et al. World J Gastroenterol. 2008 Nov 28;14(44):6786-6801. PMC2773873, F4

Signaling pathways involved in the exocytic insertion of canalicular transporters promoted by cAMP and by TC and TUDC. cAMP effect involves elevation in cytosolic Ca2+ and activation of the PI3K-dependent pathway. Formation of the CaM complex promotes apical insertion of transporters via unidentified mediators, and is counter-regulated by activation of cPKC. PI3K promotes exocytic insertion of canalicular transporters by activation of PKCδ and Erk-1 and Erk-2 of MAPK, via the Ras/Raf- MAPK kinase (MEK)-Erk-1/2 pathway. TC and TUDC also evoke the PI3K-dependent signaling pathway and promote insertion of canalicular transporters via the Ras/Raf-MEK-Erk-1/2 pathway. TUDC also stimulates canalicular carrier insertion by activation of MAPKs of the p38MAPK type, by an unknown mechanism.
